methylquercetin biosynthesis (MetaCyc pathway; reactions matched in BKMS-react)

1. S-adenosyl-L-methionine + 3,5,7,3',4'-pentahydroxyflavone = S-adenosyl-L-homocysteine + 3-methoxy-5,7,3',4'-tetrahydroxyflavone
   enzyme:  (EC 2.1.1); caffeoyl-CoA O-methyltransferase (EC 2.1.1.104) [Arabidopsis thaliana At1g67980, At4g26220, CCOAOMT1]; flavonoid 3',5'-methyltransferase (EC 2.1.1.267); flavone 3'-O-methyltransferase (EC 2.1.1.42) [Arabidopsis thaliana OMT1]; caffeate O-methyltransferase (EC 2.1.1.68) [Arabidopsis thaliana OMT1]; quercetin 3-O-methyltransferase (EC 2.1.1.76); isoflavone 3'-O-methyltransferase (EC 2.1.1.B121); flavonoid 7-O-methyltransferase (EC 2.1.1.B75); flavone/flavonol 7-O-methyltransferase (EC 2.1.1.B76)
   note: quercetin 3-O-methyltransferase; natural substrates
   ids: KEGG R02157; MetaCyc QUERCETIN-3-O-METHYLTRANSFERASE-RXN,RXN-13906,RXN-8262; SABIO-RK 14148,2136; BRENDA BR43918,BS319718,BS419594
Gene names in square brackets are Swiss-Prot proteins with that EC number.